MNXR116363: RXN-10428.c

Reaction: H(+) (MNXM1) + chloride (MNXM735978) + 5-chloroprotocatechuate (MNXM8168) = 3,4-dichlorobenzoate-cis-4,5-diol (MNXM9948)
Mass and charge balanced.
Compounds:
- H(+) (MNXM1; mnx:PROTON), H, charge 1, SMILES [H+]
- chloride (MNXM735978; chebi:17996), Cl, charge -1, SMILES [Cl-]
- 5-chloroprotocatechuate (MNXM8168; metacycM:CPD-11222), C7H4ClO4, charge -1, SMILES O=C([O-])C1=CC(O)=C(O)C(Cl)=C1
- 3,4-dichlorobenzoate-cis-4,5-diol (MNXM9948; metacycM:CPD-11225), C7H5Cl2O4, charge -1, SMILES O=C([O-])C1=C[C@H](O)[C@@](O)(Cl)C(Cl)=C1

The same reaction in each source database:
- MetaCyc RXN-10428: 3,4-dichlorobenzoate-cis-4,5-diol => H+ + 5-chloroprotocatechuate + chloride
- ModelSEED rxn20902 (RXN-10428.c): 3,4-dichlorobenzoate-cis-4,5-diol = H+ + Cl- + 5-chloro-3,4-dihydroxybenzoate
